Curated chemical-gene interactions, Comparative Toxicogenomics Database
Organism: Mus musculus

The compound affects the expression of protein:
- Ca3, Gsta3, Gstp1 (PMID 15203113)

Interactions in context:
- [APP protein mutant form co-treated with PSEN1 protein mutant form] results in decreased abundance of the compound (PMID 39172838)
- PF-06840003 inhibits the reaction [[APP protein mutant form co-treated with PSEN1 protein mutant form] results in decreased abundance of the compound] (PMID 39172838)
- [CYP1A1 protein results in increased metabolism of indenoindole] which results in increased abundance of the compound (PMID 7955076)
- the compound inhibits the reaction [hydroquinone results in increased expression of HMOX1 protein] (PMID 23290930)
- the compound inhibits the reaction [[cinnamaldehyde co-treated with Glucose deficiency] results in decreased activity of SLC2A1 protein] (PMID 20955755)
- SLC6A19 protein results in increased uptake of the compound (PMID 18845132)
- SLC6A20B protein results in increased uptake of the compound (PMID 18845132)

Effects on cell and tissue processes:
- [methylone affects amino acid biosynthetic process] which results in increased abundance of the compound, in Hepatocytes, Cells, Cultured (PMID 31494693)
- [[Vehicle Emissions results in increased abundance of Particulate Matter] which affects amino acid metabolic process] which results in decreased abundance of the compound, in Myocytes, Cardiac, Cell Line (PMID 36246901)
- the compound inhibits the reaction [Vitamin K 3 results in increased apoptotic process], in Thigh, Muscles, Cells, Cultured (PMID 12965111)
- [[Arsenic co-treated with Fluorides] affects cysteine metabolic process] which results in increased abundance of the compound, in Liver (PMID 38676876)
- Dimethyl Fumarate inhibits the reaction [[sodium aescinate affects cysteine metabolic process] which results in decreased abundance of the compound], in Kidney (PMID 38364601)
- ferrostatin-1 inhibits the reaction [[sodium aescinate affects cysteine metabolic process] which results in decreased abundance of the compound], in Kidney (PMID 38364601)
- [sodium aescinate affects cysteine metabolic process] which results in decreased abundance of the compound, in Kidney (PMID 38364601)
- Sodium Selenite inhibits the reaction [[sodium aescinate affects cysteine metabolic process] which results in decreased abundance of the compound], in Kidney (PMID 38364601)
- the compound inhibits the reaction [Vitamin K 3 results in increased membrane lipid catabolic process], in Thigh, Muscles, Cells, Cultured (PMID 12965111)
- CTH gene mutant form inhibits the reaction [[Disulfiram co-treated with the compound co-treated with Pyridoxal Phosphate] results in increased positive regulation of hydrogen sulfide biosynthetic process], in Liver, Subcellular Fractions (PMID 34242567)
- [Disulfiram co-treated with the compound co-treated with Pyridoxal Phosphate] results in increased positive regulation of hydrogen sulfide biosynthetic process, in Liver, Subcellular Fractions (PMID 34242567)
- Glutathione Disulfide inhibits the reaction [[Disulfiram co-treated with the compound co-treated with Pyridoxal Phosphate] results in increased positive regulation of hydrogen sulfide biosynthetic process], in Liver, Subcellular Fractions (PMID 34242567)
- Glutathione inhibits the reaction [[Disulfiram co-treated with the compound co-treated with Pyridoxal Phosphate] results in increased positive regulation of hydrogen sulfide biosynthetic process], in Liver, Subcellular Fractions (PMID 34242567)

Compound: Cysteine (MeSH D003545)
